MNXR206993: reaction in the MetaNetX namespace

Reaction: trimethylamine [side 1] + a 2-demethylmenaquinone [side 2] + H2O [side 1] = 2-demethylmenaquinol-8 [side 2] + trimethylamine N-oxide [side 1]
Not balanced or not checked. Transport between compartments.
Compounds:
- trimethylamine (MNXM1094294; chebi:58389), C3H10N, charge 1, SMILES C[NH+](C)C
- a 2-demethylmenaquinone (MNXM739528; chebi:28192), C15H14O2, charge 0, SMILES CC(C)=CCC1=CC(=O)C2=CC=CC=C2C1=O
- H2O (WATER; mnx:WATER), H2O, charge 0, SMILES [H]O[H]
- 2-demethylmenaquinol-8 (MNXM558; chebi:61873), C50H72O2, charge 0, SMILES CC(C)=CCC/C(C)=C/CC/C(C)=C/CC/C(C)=C/CC/C(C)=C/CC/C(C)=C/CC/C(C)=C/CC/C(C)=C/CC1=CC(O)=C2C=CC=CC2=C1O
- trimethylamine N-oxide (MNXM736072; chebi:15724), C3H9NO, charge 0, SMILES C[N+](C)(C)[O-]

The same reaction in each source database:
- VMH TMAOR2e: h [extracellular] + 2-Demethylmenaquinol 8 [cytosol] + Trimethylamine N-oxide [extracellular] => Water [extracellular] + 2-Demethylmenaquinone 8 [cytosol] + trimethylamine [extracellular]
- VMH TMAOR2epp: h [periplasm] + 2-Demethylmenaquinol 8 [cytosol] + Trimethylamine N-oxide [periplasm] => Water [periplasm] + 2-Demethylmenaquinone 8 [cytosol] + trimethylamine [periplasm]
- VMH TMAORdmq: h [extracellular] + 2-Demethylmenaquinol 8 [cytosol] + Trimethylamine N-oxide [extracellular] => Water [extracellular] + 2-Demethylmenaquinone 8 [cytosol] + trimethylamine [extracellular]
- VMH TMAORdmqpp: h [periplasm] + 2-Demethylmenaquinol 8 [cytosol] + Trimethylamine N-oxide [periplasm] => Water [periplasm] + 2-Demethylmenaquinone 8 [cytosol] + trimethylamine [periplasm]
